Pathway figure: Schematic representation of the lac operon regulatory pathway
Paper: Bistable Behavior in a Model of the lac Operon in Escherichia coli with Variable Growth Rate. M. Santillán. Biophys J. 2008 Mar 15;94(6):2065-2081. PMC2257910, F1

Caption: Schematic representation of the lac operon regulatory pathway. Figure was taken from Santillán et al. ().
